Reaction: PMF (MNXM01) [side 1] + oxalate (MNXM291) [side 1] = PMF (MNXM01) [side 2] + oxalate (MNXM291) [side 2]
Mass and charge balanced. Transport between compartments.
Compounds:
- PMF (MNXM01; mnx:PMF), H, charge 1, SMILES [H+]
- oxalate (MNXM291; chebi:30623), C2O4, charge -2, SMILES O=C([O-])C(=O)[O-]

The same reaction in each source database:
- BiGG: H+ [cytosol] + Oxalate [cytosol] = H+ [extracellular] + Oxalate [extracellular]

Names: Oxalate transport in via proton symport

Source identifiers: BiGG OXAt
MetaNetX MNXR102237
